Purine metabolism

Organism: Gallus gallus
Source: Reactome R-GGA-419474; GO: purine nucleobase metabolic process (GO:0006144)

The events of purine metabolism are conveniently if somewhat arbitrarily grouped into four pathways: de novo synthesis of inosine 5'-monophosphate (IMP), the biosynthesis of other purine ribo- and deoxyribonucleotides, purine salvage reactions, and purine catabolism. Here, the pathways of IMP, AMP, and GMP synthesis are annotated, as well as that for urate synthesis. Urate synthesis is notable as this molecule provides the major route for excretion of excess nitrogen in chickens and other birds (Krebs 1977).
References, PMID: 358796

Part of: Nucleotide metabolism
Sub-pathways:
- De novo synthesis of IMP
- De novo synthesis of AMP
- De novo synthesis of GMP
- Urate synthesis

Participating genes (sub-pathways included) (10): ADSL, ADSS2, AIRC, ATIC, GART, NT5C2, PPAT, RCJMB04_6c2, Unknown, XDH